Compound: Holo-[carboxylase]
KEGG compound C06250
Also called: Biotin-carboxyl-carrier protein; [Biotin carboxyl-carrier protein]-biotin-N6-L-lysine; [Biotin carboxyl-carrier protein]-N6-biotinyl-L-lysine

[Properties]
- Formula: C17H27N5O4SR2

[Reactions]
- ATP + Holo-[carboxylase] + HCO3- <=> ADP + Orthophosphate + Carboxybiotin-carboxyl-carrier protein (R04385, EC 6.3.4.14)
- Acetyl-CoA + Carboxybiotin-carboxyl-carrier protein <=> Malonyl-CoA + Holo-[carboxylase] (R04386, EC 2.1.3.15)
- Biocytin + 2 Peptide <=> Holo-[carboxylase] + 2 H2O (R04869, EC 3.4.-.-)
- Biotinyl-5'-AMP + Apo-[carboxylase] <=> AMP + Holo-[carboxylase] (R05145, EC 6.3.4.10, 6.3.4.11)

[Pathways]
- Biotin metabolism (map00780)
- Metabolic pathways (map01100)

[Comment]
- Generic compound in reaction hierarchy

[Cross-references]
- PubChem: 8489
